Organism: Bartonella henselae (strain ATCC 49882 / DSM 28221 / CCUG 30454 / Houston 1) (Rochalimaea henselae)

Sub-pathway: menaquinol from 1,4-dihydroxy-2-naphthoate
Step 2 of 2: Ubiquinone/menaquinone biosynthesis C-methyltransferase UbiE, gene ubiE (BH00400), UniProt Q6G577, EC 2.1.1.163, 2.1.1.201
  a 2-demethylmenaquinol + S-adenosyl-L-methionine = a menaquinol + S-adenosyl-L-homocysteine + H(+) [RHEA:42640]
  a 2-methoxy-6-(all-trans-polyprenyl)benzene-1,4-diol + S-adenosyl-L-methionine = a 5-methoxy-2-methyl-3-(all-trans-polyprenyl)benzene-1,4-diol + S-adenosyl-L-homocysteine + H(+) [RHEA:28286]
  Function: Methyltransferase required for the conversion of demethylmenaquinol (DMKH2) to menaquinol (MKH2) and the conversion of 2-polyprenyl-6-methoxy-1,4-benzoquinol (DDMQH2) to 2-polyprenyl-3-methyl-6-methoxy-1,4-benzoquinol (DMQH2).
  Evidence for the pathway: by sequence model

Pathway: menaquinone biosynthesis (quinol/quinone metabolism) in Bartonella henselae (strain ATCC 49882 / DSM 28221 / CCUG 30454 / Houston 1) (Rochalimaea henselae).
